Organism: Salinispora arenicola (strain CNS-205)

Sub-pathway: glycine from L-serine
Step 1 of 1: Serine hydroxymethyltransferase, gene glyA (Sare_2234), UniProt A8M1D3, EC 2.1.2.1
  (6R)-5,10-methylene-5,6,7,8-tetrahydrofolate + glycine + H2O = (6S)-5,6,7,8-tetrahydrofolate + L-serine [RHEA:15481]
  Cofactors: pyridoxal 5'-phosphate
  Location: Cytoplasm
  Function: Catalyzes the reversible interconversion of serine and glycine with tetrahydrofolate (THF) serving as the one-carbon carrier. This reaction serves as the major source of one-carbon groups required for the biosynthesis of purines, thymidylate, methionine, and other important biomolecules. Also exhibits THF-independent aldolase activity toward beta-hydroxyamino acids, producing glycine and aldehydes, via a retro-aldol mechanism.
  Evidence for the pathway: by sequence model

Pathway: glycine biosynthesis (amino-acid biosynthesis) in Salinispora arenicola (strain CNS-205).
